Pathway figure: Asian Citrus Psyllid Expression Profiles Suggest Candidatus Liberibacter Asiaticus-Mediated Alteration of Adult Nutrition and Metabolism, and of Nymphal Development and Immunity
Paper: Asian Citrus Psyllid Expression Profiles Suggest Candidatus Liberibacter Asiaticus-Mediated Alteration of Adult Nutrition and Metabolism, and of Nymphal Development and Immunity. Meenal Vyas, et al. PLoS One. 2015;10(6):e0130328. PMC4474670, Fig 6
Automatic matches of the figure's words to Homo sapiens gene names (unchecked): RALGDS, SP1, RHO, CAD, RGS14, ECA1, LAT

Caption: Of the assigned contigs (shaded in green), 18 were differentially expressed either in the nymphs or adults.
